Pathway figure: Signaling pathway that was affected by ridaforolimus
Paper: Clinical research progress of ridaforolimus (AP23573, MK8668) over the past decade: a systemic review. Lumin Wang, et al. Front Pharmacol. 2024;15(NA). PMC10995224, F2
Possible Homo sapiens genes, matched automatically to the figure's text: PDCD4, TSC2, MTOR, PHLPP1, PHLPP2, PTEN, DEPTOR

Caption: Overview of the signaling pathway that was affected by ridaforolimus. AKT: protein kinase B; mTORC1: mammalian target of rapamycin complex 1; mTORC2: mammalian target of rapamycin complex 2; 4E-BP1: eukaryotic translation initiation factor 4E-binding protein 1; PDK1: phosphoinositide-dependent kinase-1; PI3K: phosphatidylinositol-4,5-bisphosphate-3-kinase; PIP3: phosphatidylinositol (3,4,5)-trisphosphate (Liu et al., 2009; Stroh et al., 2012a; Arash Boroumand Nasr et al., 2015); PTEN: phosphatase and tensin homolog; S6K: ribosomal protein S6 kinase; DEPTOR: death domain-containing mTOR interacting protein; mTOR: mammalian target of rapamycin; Raptor: regulatory associated protein of mTOR; PDCD4: programmed cell death 4; TSC1: tuberous sclerosis complex 1; TSC2: tuberous sclerosis complex 2; PRAS40: proline-rich AKT substrate 40 kDa; PHLPP1/2: PH domain leucine-rich repeat protein phosphatase; PP2A: protein phosphatase 2A; and Rictor: rapamycin-insensitive companion of mTOR
